Reaction: Reduced acceptor (MNXM1102419) + 2-dehydro-D-gluconate (MNXM582) = D-gluconate (MNXM341) + Acceptor (MNXM8975)
Not balanced or not checked.
Compounds:
- Reduced acceptor (MNXM1102419; keggC:C00030)
- 2-dehydro-D-gluconate (MNXM582; chebi:16808), C6H9O7, charge -1, SMILES O=C([O-])C(=O)[C@@H](O)[C@H](O)[C@H](O)CO
- D-gluconate (MNXM341; chebi:18391), C6H11O7, charge -1, SMILES O=C([O-])[C@H](O)[C@@H](O)[C@H](O)[C@H](O)CO
- Acceptor (MNXM8975; keggC:C00028)

The same reaction in each source database:
- KEGG: D-Gluconic acid + Acceptor <=> 2-Keto-D-gluconic acid + Reduced acceptor

Names: D-gluconate:acceptor 2-oxidoreductase; gluconate 2-dehydrogenase (acceptor)
EC numbers: 1.1.99.3 (gluconate 2-dehydrogenase (acceptor))
Source identifiers: KEGG R01742
MetaNetX MNXR107150
